EC 5.1.2.4: acetoin racemase

Reaction catalysed:
- (S)-acetoin = (R)-acetoin
Other names: acetylmethylcarbinol racemase
Class: Isomerases (EC 5.-.-.-) > Racemases and epimerases (EC 5.1.-.-) > Acting on hydroxy acids and derivatives (EC 5.1.2.-)
Rhea reactions: (S)-acetoin = (R)-acetoin (RHEA:12092)
